MNXR160905: Phospholipase A2 (14:0/16:0) (phosphatidylcholine)

Reaction: hexadecanoate + 1-14:0-2-lysophosphatidylcholine = Phosphatidylcholine(14:0/16:0) + H2O
Not balanced or not checked.
Compounds:
- hexadecanoate (MNXM108; chebi:7896), C16H31O2, charge -1, SMILES CCCCCCCCCCCCCCCC(=O)[O-]
- 1-14:0-2-lysophosphatidylcholine (MNXM1091648; biggM:1agpc140)
- Phosphatidylcholine(14:0/16:0) (MNXM1093703; biggM:pc140160)
- H2O (WATER; mnx:WATER), H2O, charge 0, SMILES [H]O[H]

The same reaction in each source database:
- BiGG PLA2PC_MYRS_PALM_c (Phospholipase A2 (14:0/16:0) (phosphatidylcholine)): H+ + Hexadecanoate (n-C16:0) + 1-14:0-2-lysophosphatidylcholine = H2O H2O + Phosphatidylcholine(14:0/16:0)
